EC 4.4.1.38: isethionate sulfite-lyase (BRENDA)
MetaCyc pathways: sulfoacetaldehyde degradation IV

Protein in Bilophila wadsworthia: islA (E5Y378) [Dawson 2021]
Substrates and products in Bilophila wadsworthia: isethionate -> acetaldehyde + sulfite [Dawson 2021]
KM in Bilophila wadsworthia: 6.8 mM for isethionate (mutant F682A, pH 7.5, 30°C) [Dawson 2021]; 8 mM for isethionate (wild-type, pH 7.5, 30°C) [Dawson 2021]; 8 mM for isethionate (mutant F682Y, pH 7.5, 30°C) [Dawson 2021]; 11 mM for isethionate (mutant W374F, pH 7.5, 30°C) [Dawson 2021]; 12 mM for isethionate (mutant I192A, pH 7.5, 30°C) [Dawson 2021]; 16 mM for isethionate (mutant W374Y, pH 7.5, 30°C) [Dawson 2021]
kcat in Bilophila wadsworthia: 0.023 s-1 for isethionate (mutant F682Y, pH 7.5, 30°C, glycyl radical normalized value) [Dawson 2021]; 0.133 s-1 for isethionate (mutant W374F, pH 7.5, 30°C, glycyl radical normalized value) [Dawson 2021]; 0.154 s-1 for isethionate (mutant F682A, pH 7.5, 30°C, glycyl radical normalized value) [Dawson 2021]; 0.465 s-1 for isethionate (mutant W374Y, pH 7.5, 30°C, glycyl radical normalized value) [Dawson 2021]; 1.9 s-1 for isethionate (mutant I192A, pH 7.5, 30°C, glycyl radical normalized value) [Dawson 2021]; 9.5 s-1 for isethionate (wild-type, pH 7.5, 30°C, glycyl radical normalized value) [Dawson 2021]
kcat/KM in Bilophila wadsworthia: 0.0029 mM-1 s-1 for isethionate (mutant F682Y, pH 7.5, 30°C) [Dawson 2021]; 0.012 mM-1 s-1 for isethionate (mutant W374F, pH 7.5, 30°C) [Dawson 2021]; 0.023 mM-1 s-1 for isethionate (mutant F682A, pH 7.5, 30°C) [Dawson 2021]; 0.029 mM-1 s-1 for isethionate (mutant W374Y, pH 7.5, 30°C) [Dawson 2021]; 0.16 mM-1 s-1 for isethionate (mutant I192A, pH 7.5, 30°C) [Dawson 2021]; 1.2 mM-1 s-1 for isethionate (wild-type, pH 7.5, 30°C) [Dawson 2021]
Variants in Bilophila wadsworthia: C468S (variant can form a glycyl radical but has no detectable sulfite release in an endpoint assay) [Dawson 2021]; E470Q (variant can partly be activated by IslB, displays no endpoint activity) [Dawson 2021]; F682A (decrease in catalytic efficiency by 1-2 orders of magnitude) [Dawson 2021]; F682Y (decrease in catalytic efficiency by 1-2 orders of magnitude) [Dawson 2021]; G805A (residue Gly805 forms the glycyl radical) [Dawson 2021]; I192A (mutant has nearly identical radical installation to the wild-type, and a similar KM with a decreased kcat value) [Dawson 2021]; Q193A (variant can partly be activated by IslB, displays no endpoint activity) [Dawson 2021]; R189E (variant can partly be activated by IslB, displays no endpoint activity) [Dawson 2021]; R189E/R678E (variant can partly be activated by IslB, displays no endpoint activity) [Dawson 2021]; R678E (variant can partly be activated by IslB, displays no endpoint activity) [Dawson 2021]; V680A (mutant has the maximal amount of glycyl radical installation of the assayed mutants despite being inactive toward isethinate) [Dawson 2021]; W374F (decrease in catalytic efficiency by 1-2 orders of magnitude) [Dawson 2021]; W374Y (decrease in catalytic efficiency by 1-2 orders of magnitude) [Dawson 2021]
Crystal structure in Bilophila wadsworthia: structure in complex with isethionate, to 2.7 A resolution. In comparison with other glycyl radical enzymes, alternate positioning of the active site beta strands allows for distinct residue positions to contribute to substrate binding, thus creating a highly tailored active site for the binding of the negatively charged isethionate substrate [Dawson 2021]

Protein in Bilophila wadsworthia 3_1_6: islA (E5Y378) [Dawson 2021]
Substrates and products in Bilophila wadsworthia 3_1_6: isethionate -> acetaldehyde + sulfite [Dawson 2021]

References:
[Dawson 2021] Dawson, C.D.; Irwin, S.M.; Backman, L.R.F.; Le, C.; Wang, J.X.; Vennelakanti, V.; Yang, Z.; Kulik, H.J.; Drennan, C.L.; Balskus, E.P. Molecular basis of C-S bond cleavage in the glycyl radical enzyme isethionate sulfite-lyase (2021), Cell Chem. Biol., 28, 1-14 .